Pathway figure: The role of TRAF3 in density-dependent proliferation
Paper: Genome-wide CRISPR screen identifies noncanonical NF-κB signaling as a regulator of density-dependent proliferation. Maria Fomicheva, et al. eLife. 2020;9:e63603. PMC7685705, F9
Text mining of the figure suggests these Homo sapiens genes: TRAF2, TRAF3, RELB

Caption: Cells at high density rarely proliferate (on the left). They have active Hippo signaling (YAP is cytoplasmic), inactive canonical NF-κB (p65/p50 is cytoplasmic) and inactive noncanonical NF-κB signaling (NIK is low, p100 is not processed to p52, and RELB is cytoplasmic). Upon loss of TRAF3, Hippo and canonical NF-κB signaling remain unaltered, but noncanonical NF-κB signaling is activated (on the right). NIK levels rise in the absence of TRAF3, activates the downstream cascade, resulting in increased p100 processing to p52. The RELB/p52 complex activates innate immune response genes, including antigen presentation and interferon pathway components. It also overrides CKIs, induces CYCLIN D1 expression, and prevents entering G0 as shown by increased number of cells with active CDK2 and phosphorylated RB. Altogether it results in cell over-proliferation at high density.
